An enzyme

Reaction:
  GDP-beta-L-fucose + beta-D-galactosyl-(1->3)-N-acetyl-beta-D-glucosaminyl-R = GDP + beta-D-galactosyl-(1->3)-[alpha-L-fucosyl-(1->4)]-N-acetyl-beta-D-glucosaminyl-R

Reactions in KEGG:
  GDP-L-fucose + VI2Fuc-nLc6 <=> GDP + G00081 (R06076)
  GDP-L-fucose + IV2Fuc-nLc4Cer <=> GDP + III3,IV2Fuc-nLc4Cer (R06095)
  GDP-L-fucose + G00085 <=> GDP + G00086 (R06224)
  GDP-L-fucose + G00081 <=> GDP + Trifucosyl Lewis y (R06227)
  GDP-L-fucose + nLc6Cer <=> GDP + III3Fuc-nLc6Cer (R06230)
  GDP-L-fucose + Paragloboside <=> GDP + III3Fuc-nLc4Cer (R06025)
  GDP-L-fucose + nLc6Cer <=> GDP + V3Fuc-nLc6Cer (R06038)
  GDP-L-fucose + nLc8Cer <=> GDP + G00084 (R06039)
  GDP-L-fucose + V3Fuc-nLc6Cer <=> GDP + V3Fuc,III3Fuc-nLc6Cer (R06221)
  GDP-L-fucose + G00084 <=> GDP + G00085 (R06222)
  GDP-L-fucose + Sialyl-3-paragloboside <=> GDP + IV3NeuAc,III3Fuc-nLc4Cer (R06075)
  GDP-L-fucose + Type IA glycolipid <=> GDP + ALeb glycolipid (R06162)
  GDP-L-fucose + IV2Fuc-Lc4Cer <=> GDP + IV2Fuc,III4Fuc-Lc4Cer (R06163)
  GDP-L-fucose + Type IB glycolipid <=> GDP + BLeb glycolipid (R06164)
  GDP-L-fucose + 3'-isoLM1 <=> GDP + Fuc-3'-isoLM1 (R06165)
  Type II A antigen + GDP-L-fucose <=> III3,IV2Fuca,IV3GalNAca-nLc4-Cer + GDP (R13173)
  Type II B antigen + GDP-L-fucose <=> III3,IV2Fuca,IV3Gala-nLc4-Cer + GDP (R13174)
  GDP-L-fucose + 1,3-beta-D-Galactosyl-N-acetyl-D-glucosaminyl-R <=> GDP + 1,3-beta-D-Galactosyl-(alpha-1,4-L-fucosyl)-N-acetyl-D-glucosaminyl-R (R04553)
  GDP-L-fucose + Lc4Cer <=> GDP + Fuc-Lc4Cer (R06155)

Substrates:
  GDP-beta-L-fucose; beta-D-galactosyl-(1->3)-N-acetyl-beta-D-glucosaminyl-R

Products:
  GDP; beta-D-galactosyl-(1->3)-[alpha-L-fucosyl-(1->4)]-N-acetyl-beta-D-glucosaminyl-R

Pathways:
  Various types of N-glycan biosynthesis (map00513)
  Glycosphingolipid biosynthesis - lacto and neolacto series (map00601)
  Metabolic pathways (map01100)

Name of this enzyme: 3-galactosyl-N-acetylglucosaminide 4-alpha-L-fucosyltransferase
EC 2.4.1.65
Class: Transferases > Glycosyltransferases > Hexosyltransferases
Systematic name: GDP-beta-L-fucose:beta-D-galactosyl-(1->3)-N-acetyl-beta-D-glucosaminyl-R 4I-alpha-L-fucosyltransferase (configuration-inverting)
Also called: (Lea)-dependent (alpha-3/4)-fucosyltransferase; alpha(1,3/1,4) fucosyltransferase III; alpha-(1->4)-L-fucosyltransferase; alpha-4-L-fucosyltransferase; beta-acetylglucosaminylsaccharide fucosyltransferase; FucT-II; Lewis alpha-(1->3/4)-fucosyltransferase; Lewis blood group alpha-(1->3/4)-fucosyltransferase; Lewis(Le) blood group gene-dependent alpha-(1->3/4)-L-fucosyltransferase; blood group Lewis alpha-4-fucosyltransferase; blood-group substance Lea-dependent fucosyltransferase; guanosine diphosphofucose-beta-acetylglucosaminylsaccharide 4-alpha-L-fucosyltransferase; guanosine diphosphofucose-glycoprotein 4-alpha-L-fucosyltransferase; guanosine diphosphofucose-glycoprotein 4-alpha-fucosyltransferase; 3-alpha-galactosyl-N-acetylglucosaminide 4-alpha-L-fucosyltransferase; GDP-beta-L-fucose:3-beta-D-galactosyl-N-acetyl-D-glucosaminyl-R 4I-alpha-L-fucosyltransferase; GDP-L-fucose:3-beta-D-galactosyl-N-acetyl-D-glucosaminyl-R 4I-alpha-L-fucosyltransferase

Comment:
  This enzyme is the product of the Lewis blood group gene. Normally acts on a glycoconjugate where R (see reaction) is a glycoprotein or glycolipid. Although it is a 4-fucosyltransferase, it has a persistent 3-fucosyltransferase activity towards the glucose residue in free lactose. This enzyme fucosylates on O-4 of an N-acetylglucosamine that carries a galactosyl group on O-3, unlike EC 2.4.1.152, 4-galactosyl-N-acetylglucosaminide 3-alpha-L-fucosyltransferase, which fucosylates on O-3 of an N-acetylglucosamine that carries a galactosyl group on O-4. Enzymes catalysing the 4-alpha-fucosylation of the GlcNAc in beta-D-Gal-(1->3)-beta-GlcNAc sequences (with some activity also as 3-alpha-fucosyltransferases) are present in plants, where the function in vivo is the modification of N-glycans. In addition, the fucTa gene of Helicobacter strain UA948 encodes a fucosyltransferase with both 3-alpha- and 4-alpha-fucosyltransferase activities.

Orthologs:
  galactoside 3(4)-fucosyltransferase 3 (FUT3, K00716): human FUT3
  alpha-1,4-fucosyltransferase (FUT13, FucTC, K14412): Arabidopsis FUT13
  galactoside alpha-1,3-fucosyltransferase 6 (FUT6, K07634): human FUT6
  alpha(1,3/1,4) fucosyltransferase (fucT, K20151)
  galactoside alpha-1,3-fucosyltransferase 5 (FUT5, K07633): human FUT5

History:
  EC 2.4.1.65 created 1972, modified 2001, modified twice 2002

References:
  Prieels JP et al. Co-purification of the Lewis blood group N-acetylglucosaminide alpha 1 goes to 4 fucosyltransferase and an N-acetylglucosaminide alpha 1 goes to 3 fucosyltransferase from human milk. J Biol Chem 256:10456-63 (1981) PMID:7287719
  Rasko DA et al. Cloning and characterization of the alpha(1,3/4) fucosyltransferase of Helicobacter pylori. J Biol Chem 275:4988-94 (2000) PMID:10671538
  Wilson IB. Identification of a cDNA encoding a plant Lewis-type alpha1,4-fucosyltransferase. Glycoconj J 18:439-47 (2001) PMID:12084979
  Ma B et al. C-terminal amino acids of Helicobacter pylori alpha1,3/4 fucosyltransferases determine type I and type II transfer. J Biol Chem 278:21893-900 (2003) PMID:12676935
